Caption: Schematic overview of glycolytic and fermentative pathways in plasma-treated yeast cells. The enzymes that were tested are shown in blue circles with an arrow representing upregulation after plasma treatment and absence of an arrow representing no observed change between treated or untreated cells. Similarly, the three tested metabolites are shown in purple squares. RNS: reactive nitrogen species; Hxk: hexokinase 2; Glu6P: glucose 6-phosphate; Fru1,6P2: fructose 1,6-bisphosphate; GA3P: D-glyceraldehyde 3-phosphate; DHAP: dihydroxyacetone phosphate; NAD+ and NADH: oxidized and reduced forms of nicotinamide adenine dinucleotide, respectively; GAPDH: glyceraldehyde 3-phosphate dehydrogenase; Gro3P: glycerol-3-phosphate; 1,3BPG: 1,3-bisphosphoglyceric acid; 3PG: glycerate 3-phosphate; PEP: phosphoenolpyruvate; PYK: pyruvate kinase; NADPH: reduced form of nicotinamide adenine dinucleotide phosphate; PPP: pentose phosphate pathway; RNS: reactive nitrogen species; UV: ultraviolet; ATP: adenosine triphosphate.
Paper: Improved fermentation efficiency of S. cerevisiae by changing glycolytic metabolic pathways with plasma agitation. Nina Recek, et al. Sci Rep. 2018;8:8252. PMC5974074, F3
Pathway figure: Schematic overview of glycolytic and fermentative pathways in plasma-treated yeast cells
